yuehchukene
Cavia porcellus, Comparative Toxicogenomics Database, MeSH C047409

Effects on cell and tissue processes:
- yuehchukene results in decreased female pregnancy (PMID 2239810)
